Relations of Homo sapiens IL11RA in Comparative Toxicogenomics Database, through Pathway Commons
Pathway Commons computed the links between genes from records about chemicals. Many just mean that two genes share a chemical or a treatment in the cited papers.

IL11RA has its expression controlled by INS [PMID 28628672].
IL11RA is affected by 17beta-estradiol [PMID 31614463]; 2-methylcholine [PMID 21179406]; 3-isobutyl-1-methyl-7H-xanthine [PMID 28628672]; 5-aza-2'-deoxycytidine [PMID 23300844]; CGP 52608 [PMID 28238834]; acrylamide [PMID 32763439]; aristolochic acid A [PMID 33212167]; benzene [PMID 15929907]; benzo[a]pyrene [PMID 26238291, 27901495, 32234424]; bisphenol A [PMID 28628672]; cannabidiol [PMID 27932991]; cisplatin [PMID 23300844]; cyclosporin A [PMID 20106945, 27989131]; dexamethasone [PMID 28628672]; indometacin [PMID 28628672]; methylarsonous acid [PMID 18448484]; methylmercury chloride [PMID 28001369]; nickel atom [PMID 24768652, 25583101]; paracetamol [PMID 20732408, 22230336]; silicon dioxide [PMID 25895662]; sodium arsenite [PMID 18448484]; sunitinib [PMID 31533062]; temozolomide [PMID 31758290]; valproic acid [PMID 29154799].
IL11RA is in a complex with RORA.